EC 2.1.1.337: reticuline N-methyltransferase (BRENDA)
Reaction: S-adenosyl-L-methionine + (S)-corytuberine = S-adenosyl-L-homocysteine + (S)-magnoflorine
Class: Transferases > Transferring one-carbon groups > Methyltransferases
Synonyms: NMT3, RNMT
KEGG pathways: Biosynthesis of secondary metabolites; Isoquinoline alkaloid biosynthesis
MetaCyc pathways: magnoflorine biosynthesis

Protein in Papaver somniferum: RNMT (A0A1C9U5X5) [Morris 2016, Morris 2020]
Natural substrates and products in Papaver somniferum: RNMT shows a strong preference for substrates with a tertiary amine, although alkaloids containing a secondary amine (e.g. (R,S)-tetrahydropapaverine, (S)-coclaurine) are also accepted as substrates. In the case of substrates with secondary amines, RNMT catalyzes two sequential N-methylations [Morris 2016]; S-adenosyl-L-methionine + (+)-bulbocapnine -> S-adenosyl-L-homocysteine + ? (75% substrate conversion) [Morris 2016]; S-adenosyl-L-methionine + (+)-glaucine -> S-adenosyl-L-homocysteine + ? (47% substrate conversion) [Morris 2016]; S-adenosyl-L-methionine + (R)-reticuline -> S-adenosyl-L-homocysteine + (S)-tembetarine (98% substrate conversion) [Morris 2016]; S-adenosyl-L-methionine + (S)-corytuberine -> S-adenosyl-L-homocysteine + magnoflorine (82% substrate conversion) [Morris 2016]; S-adenosyl-L-methionine + (S)-reticuline -> S-adenosyl-L-homocysteine + (S)-tembetarine (47% substrate conversion) [Morris 2016]
Substrates and products in Papaver somniferum: RNMT shows a strong preference for substrates with a tertiary amine, although alkaloids containing a secondary amine (e.g. (R,S)-tetrahydropapaverine) are also accepted as substrates. In the case of substrates with secondary amines, RNMT catalyzes two sequential N-methylations [Morris 2016]; S-adenosyl-L-methionine + (R,S)-tetrahydropapaverine -> S-adenosyl-L-homocysteine + ? (24% substrate conversion) [Morris 2016]; 2 S-adenosyl-L-methionine + (S)-coclaurine -> 2 S-adenosyl-L-homocysteine + (S)-N,N-dimethylcoclaurine (the mutant enzyme G204E produces (S)-N-methylcoclaurine and (S)-N,N-dimethylcoclaurine in a roughly 2:1 ratio) [Morris 2020]; S-adenosyl-L-methionine + (S)-coclaurine -> S-adenosyl-L-homocysteine + (S)-N-methylcoclaurine (reaction of EC 2.1.1.140) [Morris 2020]; S-adenosyl-L-methionine + (S)-coclaurine -> S-adenosyl-L-homocysteine + (S)-N-methylcoclaurine (the mutant enzyme G204E produces (S)-N-methylcoclaurine and (S)-N,N-dimethylcoclaurine in a roughly 2:1 ratio) [Morris 2020]; S-adenosyl-L-methionine + (S)-N-methylcoclaurine -> S-adenosyl-L-homocysteine + (S)-N,N-dimethylcoclaurine [Morris 2020]; S-adenosyl-L-methionine + (S)-N-methylcoclaurine -> S-adenosyl-L-homocysteine + ? (reaction of EC 2.1.1.140) [Morris 2020]; S-adenosyl-L-methionine + (S)-reticuline -> S-adenosyl-L-homocysteine + (S)-tembetarine [Morris 2020]
Cofactors in Papaver somniferum: S-adenosyl-L-methionine [Morris 2016]
KM in Papaver somniferum: 0.042 mM for (S)-reticuline (pH 7.0, 30°C) [Morris 2016]; 0.085 mM for (R)-reticuline (pH 7.0, 30°C) [Morris 2016]; 0.168 mM for S-adenosyl-L-methionine (pH 7.0, 30°C) [Morris 2016]; 0.0508 mM for (S)-Coclaurine (pH 8.0, 37°C, wild-type enzyme) [Morris 2020]; 0.0508 mM for (S)-Coclaurine (mutant G204E, pH 8.0, 30°C) [Morris 2020]; 0.0624 mM for (S)-Coclaurine (wild-type, pH 8.0, 30°C) [Morris 2020]; 0.0624 mM for (S)-Coclaurine (pH 8.0, 37°C, mutant enzyme G204E) [Morris 2020]; 0.115 mM for (S)-N-methylcoclaurine (pH 8.0, 37°C, wild-type enzyme) [Morris 2020]; 0.115 mM for (S)-N-methylcoclaurine (mutant G204E, pH 8.0, 30°C) [Morris 2020]; 0.439 mM for (S)-N-methylcoclaurine (wild-type, pH 8.0, 30°C) [Morris 2020]; 0.439 mM for (S)-N-methylcoclaurine (pH 8.0, 37°C, mutant enzyme G204E) [Morris 2020]
kcat in Papaver somniferum: 0.028 s-1 for (S)-reticuline (pH 7.0, 30°C) [Morris 2016]; 0.047 s-1 for S-adenosyl-L-methionine (pH 7.0, 30°C) [Morris 2016]; 0.053 s-1 for (R)-reticuline (pH 7.0, 30°C) [Morris 2016]; 0.00004 s-1 for (S)-Coclaurine (mutant G204E, pH 8.0, 30°C) [Morris 2020]; 0.0000404 s-1 for (S)-Coclaurine (pH 8.0, 37°C, wild-type enzyme) [Morris 2020]; 0.000298 s-1 for (S)-N-methylcoclaurine (pH 8.0, 37°C, mutant enzyme G204E) [Morris 2020]; 0.0003 s-1 for (S)-N-methylcoclaurine (wild-type, pH 8.0, 30°C) [Morris 2020]; 0.0003 s-1 for (S)-Coclaurine (wild-type, pH 8.0, 30°C) [Morris 2020]; 0.000331 s-1 for (S)-Coclaurine (pH 8.0, 37°C, mutant enzyme G204E) [Morris 2020]; 0.0011 s-1 for (S)-N-methylcoclaurine (mutant G204E, pH 8.0, 30°C) [Morris 2020]; 0.00113 s-1 for (S)-N-methylcoclaurine (pH 8.0, 37°C, wild-type enzyme) [Morris 2020]
kcat/KM in Papaver somniferum: 0.28 mM-1 s-1 for S-adenosyl-L-methionine (pH 7.0, 30°C) [Morris 2016]; 0.62 mM-1 s-1 for (R)-reticuline (pH 7.0, 30°C) [Morris 2016]; 0.65 mM-1 s-1 for (S)-reticuline (pH 7.0, 30°C) [Morris 2016]
Function in Papaver somniferum: physiological function (suppression of the gene encoding reticuline N-methyltransferase results in a significant decrease in magnoflorine accumulation and a concomitant increase in corytuberine levels in roots) [Morris 2016]
Source tissue in Papaver somniferum: root (highest transcript level) [Morris 2016]
Variants in Papaver somniferum: E204G (mutation to the corresponding residue of Coptis japonica coclaurine N-methyltransferase. The mutation has similarly modest (negative) effects on Km and kcat for (S)-N-methylcoclaurine, but with respect to (S)-coclaurine has a substantial (positive) effect only on kcat) [Morris 2020]; G204E (the mutation results in an enzyme with reduced canonical reticuline N-methyltransferase activity and increased canonical coclaurine N-methyltransferase activity. The mutant enzyme shows activity with (S)-coclaurine, which is modestly better than with (S)-N-methylcoclaurine but worse than with (S)-reticuline. A G204E substitution has no appreciable effect on Km for (S)-coclaurine but increases Km for (S)-N-methylcoclaurine approximately 4fold. kcat for (S)-coclaurine is 10fold greater while that for (S)-N-methylcoclaurine decreases 4fold. The G204E substitution has similarly modest (negative) effects on Km and kcat for (S)-N-methylcoclaurine, but with respect to (S)-coclaurine has a substantial (positive) effect only on kcat) [Morris 2020]
Subunits in Papaver somniferum: x * 41900, calculated, x * 45000, SDS-PAGE [Morris 2016]
Molecular weight in Papaver somniferum: 41900 Da [Morris 2016]; 45000 Da [Morris 2016]
pH optimum in Papaver somniferum: 7-9 (substrate (S)-reticuline) [Morris 2016]; 8.5 (substrate (R)-reticuline) [Morris 2016]
Temperature optimum in Papaver somniferum: 30 °C [Morris 2016]
pI in Papaver somniferum: 5.9 (calculated) [Morris 2016]
Cloning in Papaver somniferum: expression in Escherichia coli [Morris 2016]
Names used in Papaver somniferum: NMT3 [Morris 2016]; RNMT [Morris 2016, Morris 2020]

References:
[Morris 2016] Morris, J.S.; Facchini, P.J. Isolation and characterization of reticuline N-methyltransferase involved in biosynthesis of the aporphine alkaloid magnoflorine in opium poppy (2016), J. Biol. Chem., 291, 23416-23427.
[Morris 2020] Morris, J.; Yu, L.; Facchini, P. A single residue determines substrate preference in benzylisoquinoline alkaloid N-methyltransferases (2020), Phytochemistry, 170, 112193 .